NNC 55-0396
Homo sapiens, Comparative Toxicogenomics Database, MeSH C484287

Effects on cell and tissue processes:
- NNC 55-0396 inhibits the reaction [Amphetamine affects cellular calcium ion homeostasis], in Mesencephalon, Neural Stem Cells, Cell Line, Intracellular Space (PMID 33269408)
- NNC 55-0396 inhibits the reaction [Dopamine affects cellular calcium ion homeostasis], in Mesencephalon, Neural Stem Cells, Cell Line, Intracellular Space (PMID 33269408)
